Pathway figure: Schematic model showing the role of WED in regulating megakaryocyte differentiation and platelet generation
Paper: Regulating mitochondrial oxidative phosphorylation and MAPK signaling: wedelolactone as a novel therapeutic for radiation-induced thrombocytopenia. Zhichao Li, et al. Front Pharmacol. 2025;16(NA). PMC12075257, F7
Candidate Homo sapiens genes, from OCR of the figure and alias matching: MICE, GATA1, FOS

Caption: Schematic model showing the role of WED in regulating megakaryocyte differentiation and platelet generation. WED promotes megakaryocyte differentiation and platelet generation by activating the MAPK signaling pathway (RAS/MEK/ERK1/2) and modulating oxidative phosphorylation via the AMPK signaling pathway. Activation of MAPK signaling results in the upregulation of key hematopoietic transcription factors, including FOS, NF-E2, and GATA1, which are essential for megakaryocyte differentiation and maturation. This process ultimately leads to the restoration of platelet counts, as demonstrated in the RIT mice model. MEP: Megakaryocyte-erythroid progenitor
